Organism: Pseudomonas aeruginosa (strain ATCC 15692 / DSM 22644 / CIP 104116 / JCM 14847 / LMG 12228 / 1C / PRS 101 / PAO1)

Sub-pathway: 2-hydroxy-3-oxobutyl phosphate from D-ribulose 5-phosphate
Step 1 of 1: 3,4-dihydroxy-2-butanone 4-phosphate synthase, gene ribB (PA4054), UniProt Q9HWX4, EC 4.1.99.12
  D-ribulose 5-phosphate = (2S)-2-hydroxy-3-oxobutyl phosphate + formate + H(+) [RHEA:18457]
  Cofactors: Mg(2+), Mn(2+)
  Function: Catalyzes the conversion of D-ribulose 5-phosphate to formate and 3,4-dihydroxy-2-butanone 4-phosphate.

Sub-pathway: 5-amino-6-(D-ribitylamino)uracil from GTP
Step 1 of 4: GTP cyclohydrolase-2, gene ribA (PA4047), UniProt Q9HWY1, EC 3.5.4.25
  GTP + 4 H2O = 2,5-diamino-6-hydroxy-4-(5-phosphoribosylamino)-pyrimidine + formate + 2 phosphate + 3 H(+) [RHEA:23704]
  Cofactors: Zn(2+)
  Evidence for the pathway: by sequence model

Sub-pathway: riboflavin from 2-hydroxy-3-oxobutyl phosphate and 5-amino-6-(D-ribitylamino)uracil
Step 1 of 2: 6,7-dimethyl-8-ribityllumazine synthase, gene ribH (PA4053), UniProt Q9HWX5, EC 2.5.1.78
  (2S)-2-hydroxy-3-oxobutyl phosphate + 5-amino-6-(D-ribitylamino)uracil = 6,7-dimethyl-8-(1-D-ribityl)lumazine + phosphate + 2 H2O + H(+) [RHEA:26152]
  Function: Catalyzes the formation of 6,7-dimethyl-8-ribityllumazine by condensation of 5-amino-6-(D-ribitylamino)uracil with 3,4-dihydroxy-2-butanone 4-phosphate. This is the penultimate step in the biosynthesis of riboflavin.
  Evidence for the pathway: by sequence model

Pathway: riboflavin biosynthesis (cofactor biosynthesis) in Pseudomonas aeruginosa (strain ATCC 15692 / DSM 22644 / CIP 104116 / JCM 14847 / LMG 12228 / 1C / PRS 101 / PAO1).
